MNXR174187: acyl-phosphate-hexose phosphotransferase

Reaction: Acyl-Phosphates (MNXM491065) + hexopyranose (MNXM727742) = Carboxylates (MNXM496984) + D-hexose phosphate (MNXM91164)
Not balanced or not checked.
Compounds:
- Acyl-Phosphates (MNXM491065; seedM:cpd22306), CO5P*, charge -2, SMILES [*]C(=O)OP(=O)([O-])[O-]
- hexopyranose (MNXM727742; chebi:167473), C6H12O6, charge 0, SMILES OCC1OC(O)C(O)C(O)C1O
- Carboxylates (MNXM496984; seedM:cpd26675), CHO2*, charge 0, SMILES [*]C(=O)O[H]
- D-hexose phosphate (MNXM91164; chebi:15965)
EC numbers: 2.7.1.61 (acyl-phosphate--hexose phosphotransferase)

The same reaction in each source database:
- ModelSEED rxn17674 (acyl-phosphate-hexose phosphotransferase; 2.7.1.61-RXN.c; acyl-phosphate:D-hexose phosphotransferase; hexose phosphate:hexose phosphotransferase): Acyl-Phosphates + D-Hexoses = Carboxylates + D-Hexose-Phosphate
